Caption: The biosynthesis of raffinose family oligosaccharides in the galactose metabolism pathway. The first square show the results of comparison 1 (C1: S1 vs. S2) and second and third squares show comparison 2 (C2: S1 vs. S3) and comparison 3 (C3: S2 vs. S3) respectively. For differential compounds, boxes in red represent down-regulated genes in each comparison, boxes in green represent the up-regulated genes, and boxes in white represent no significant change
Paper: Meta-analysis of transcriptome reveals key genes relating to oil quality in olive. AliAkbar Asadi, et al. BMC Genomics. 2023;24(S1):566. PMC10517554, F2
Pathway figure: Biosynthesis of raffinose family oligosaccharides in the galactose metabolism pathway
